Reactions and enzymes of one metabolic pathway
- 4-hydroxybenzoate polyprenyltransferase (EC 2.5.1.39) [Homo sapiens COQ2, UBIAD1; Mus musculus Coq2, Ubiad1; Saccharomyces cerevisiae S288C COQ2; Escherichia coli K-12 ubiA; Arabidopsis thaliana PPT1]: all-trans-heptaprenyl diphosphate + 4-hydroxybenzoate = 4-hydroxy-3-heptaprenylbenzoate + diphosphate
   note: natural substrates
   ids: MetaCyc RXN-9222
- 2-polyprenylphenol 6-hydroxylase (EC 1.14.13.240) [Escherichia coli K-12 ubiI]: 2-heptaprenylphenol + dioxygen + NADPH + H+ = 3-(all-trans-heptaprenyl)benzene-1,2-diol + H2O + NADP+
   note: natural substrates
   ids: MetaCyc RXN-9224
-  (EC 1.14.13.M56): 2-methoxy-6-(all-trans-heptaprenyl)phenol + dioxygen + NADPH + H+ = 2-methoxy-6-all trans-heptaprenyl-1,4-benzoquinol + H2O + NADP+
   note: natural substrates
   ids: MetaCyc RXN-9226
- 3-demethoxyubiquinol 3-hydroxylase (EC 1.14.99.60) [Saccharomyces cerevisiae S288C CAT5; Escherichia coli K-12 ubiF]: 6-methoxy-3-methyl-2-all-trans-heptaprenyl-1,4-benzoquinol + dioxygen + reduced two electron carrier = 3-demethylubiquinol-7 + H2O + oxidized electron carrier
   note: natural substrates, generic
   ids: MetaCyc RXN-9228
- 2-polyprenyl-6-hydroxyphenol methylase (EC 2.1.1.222) [Escherichia coli K-12 ubiG]: S-adenosyl-L-methionine + 3-(all-trans-heptaprenyl)benzene-1,2-diol = H+ + 2-methoxy-6-(all-trans-heptaprenyl)phenol + S-adenosyl-L-homocysteine
   note: natural substrates
   ids: MetaCyc RXN-9225
- 2-methoxy-6-polyprenyl-1,4-benzoquinol methylase (EC 2.1.1.201) [Homo sapiens COQ5; Mus musculus Coq5; Saccharomyces cerevisiae S288C COQ5; Escherichia coli K-12 ubiE; Arabidopsis thaliana COQ5]: S-adenosyl-L-methionine + 2-methoxy-6-all trans-heptaprenyl-1,4-benzoquinol = H+ + 6-methoxy-3-methyl-2-all-trans-heptaprenyl-1,4-benzoquinol + S-adenosyl-L-homocysteine
   note: natural substrates
   ids: MetaCyc RXN-9227
- 3-demethylubiquinol 3-O-methyltransferase (EC 2.1.1.64) [Homo sapiens COQ3; Mus musculus Coq3; Saccharomyces cerevisiae S288C COQ3; Escherichia coli K-12 ubiG; Arabidopsis thaliana COQ3]: S-adenosyl-L-methionine + 3-demethylubiquinol-7 = H+ + ubiquinol-7 + S-adenosyl-L-homocysteine
   note: natural substrates
   ids: MetaCyc RXN-9229
- 4-hydroxy-3-polyprenylbenzoate decarboxylase (EC 4.1.1.98) [Escherichia coli K-12 ubiD]: H+ + 4-hydroxy-3-heptaprenylbenzoate = 2-heptaprenylphenol + CO2
   note: natural substrates
   ids: MetaCyc RXN-9223
Gene names in square brackets are Swiss-Prot proteins with that EC number.

Pathway: ubiquinol-7 biosynthesis (early decarboxylation) (MetaCyc pathway; reactions matched in BKMS-react)